# RAVER1
Organism: Homo sapiens
Identifier: Q8IY67
Protein name: Ribonucleoprotein PTB-binding 1

Regulation collected from pathway and interaction resources:
ATM (Serine-protein kinase ATM) acts on RAVER1 [SPIKE; PMID 20068231]
ATR (Serine/threonine-protein kinase ATR) acts on RAVER1 [SPIKE; PMID 20068231]
PRKDC (DNA-dependent protein kinase catalytic subunit) acts on RAVER1 [SPIKE; PMID 20068231]
Signalling regulators without a cited paper, each acts on RAVER1: CHEK1 [PhosphoSite, iPTMnet]
GATA2 (Endothelial transcription factor GATA-2) induces transcription of RAVER1 [ORegAnno, DoRothEA confidence D; PMID 22951020]
HIF1A (Hypoxia-inducible factor 1-alpha) regulates transcription of RAVER1 [HTRIdb; PMID 19828020]
YY1 (Transcriptional repressor protein YY1) represses transcription of RAVER1 [HOCOMOCO, JASPAR, ORegAnno, DoRothEA confidence A; PMID 22951020]
Phosphorylation at Ser700 by CHEK1 [PhosphoSite]
Binding partners, no direction known: ACTN1 [Adhesome, HPRD, Wang; PMID 11724819]; GRAP2 [ELM, HuRI; PMID 32296183]; VCL [Adhesome, DIP, HINT, HPRD, IntAct, Lit-BM-17, Wang; PMID 11724819, 19523901, 22709580]

Intercellular roles and location: intracellular